PDGFRA-PTPN11 complex
Homo sapiens, CORUM

The data demonstrate that SHP-2 does not need to be tyrosine phosphorylated in order to bind to the phosphorylated PDGFRA and are consistent with the idea that SHP-2 binds to the PDGFRA directly.

Synonyms: PDGFRA-SHP-2 complex, PDGF stimulated
Functions: cell surface receptor protein tyrosine kinase signaling pathway
Cell line: in vitro
Purification: coimmunoprecipitation
Reference: PMID 8943348

Subunits (2):
- PDGFRA (platelet derived growth factor receptor alpha): Platelet-derived growth factor receptor alpha
- PTPN11 (protein tyrosine phosphatase non-receptor type 11): Tyrosine-protein phosphatase non-receptor type 11
